# SutR regulon

Organism: Jonesia denitrificans DSM 20603
Source: RegPrecise 3
Regulator type: Transcription factor
Regulation mode: repressor
Size: 2 genes in 1 operons
Method: comparative genomics reconstruction; positions are relative to the first gene's start codon

Regulated operons:
- sutR-sufP. Site: ATGATGATTTCATCAT at -14 (score 6.7). Genes: sutR (Jden_2464): Predicted sulfate transport transcriptional regulator SutR, ArsR family; sufP (Jden_2465): Predicted sulfate permease.

Biological process: Sulfur metabolism
Effector: Sulfate
Regulator family: ArsR
Regulator locus tag: Jden_2464
Regulog: SutR - Micrococcineae
